Pathway figure: WNT3 hypomethylation counteracts low activity of the Wnt signaling pathway in the placenta of preeclampsia
Paper: WNT3 hypomethylation counteracts low activity of the Wnt signaling pathway in the placenta of preeclampsia. Linlin Zhang, et al. Cell Mol Life Sci. 2021;78(21-22):6995-7008. PMC8558176, F7

Caption: The shRNA sequence of WNT3 gene
